ModelSEED biochemistry: EC 5.4.4

26 reactions.

12-HPETE hydroxymutase (rxn04845): 12(S)-HPETE <=> Hepoxilin A3. EC 5.4.4.-; KEGG R07039
12-HPETE hydroxymutase (rxn04846): 12(S)-HPETE <=> Hepoxilin B3. EC 5.4.4.-; KEGG R07040
2-(2'-methylthio)ethylmalate hydroxymutase (rxn13975): 2-(2'-Methylthio)ethylmalate <=> 3-(2'-Methylthio)ethylmalate. EC 5.4.4.-; dG'0 1.8 +/- 0.2 kcal/mol (eQuilibrator); KEGG R08620; MetaCyc RXN-2203; Rhea 50640, 50641, 50642, 50643
2-(3'-methylthio)hexylmalate hydroxymutase (rxn13995): 2-(6'-Methylthio)hexylmalate <=> 3-(6'-Methylthio)hexylmalate. EC 5.4.4.-; dG'0 1.8 +/- 0.2 kcal/mol (eQuilibrator); KEGG R08641; MetaCyc RXNQT-4173
2-(3'-methylthio)butylmalate hydroxymutase (rxn14059): 2-(4'-Methylthio)butylmalate <=> 3-(4'-Methylthio)butylmalate. EC 5.4.4.-; dG'0 1.8 +/- 0.2 kcal/mol (eQuilibrator); KEGG R08628; MetaCyc RXNQT-4167
2-alkylmalate hydroxymutase (rxn14137): 2-Alkylmalic acid <=> 3-Alkylmalic acid. EC 5.4.4.-; KEGG R08681
2-(3'-methylthio)heptylmalate hydroxymutase (rxn14156): 2-(7'-Methylthio)heptylmalate <=> 3-(7'-Methylthio)heptylmalate. EC 5.4.4.-; dG'0 1.8 +/- 0.2 kcal/mol (eQuilibrator); KEGG R08645; MetaCyc RXNQT-4176
2-(3'-methylthio)propylmalate hydroxymutase (rxn14248): 2-(3'-Methylthio)propylmalate <=> 3-(3'-Methylthio)propylmalate. EC 5.4.4.-; dG'0 1.8 +/- 0.2 kcal/mol (eQuilibrator); KEGG R08624; MetaCyc RXNQT-4164; Rhea 50644, 50645, 50646, 50647
2-(3'-methylthio)pentylmalate hydroxymutase (rxn14278): 2-(5'-Methylthio)pentylmalate <=> 3-(5'-Methylthio)pentylmalate. EC 5.4.4.-; dG'0 1.8 +/- 0.2 kcal/mol (eQuilibrator); KEGG R08634; MetaCyc RXNQT-4170
unnamed reaction (rxn40922): 2-(4-hydroxybenzyl)-malate <=> 3-(4-hydroxybenzyl)-malate. EC 5.4.4.-; dG'0 1.8 +/- 0.2 kcal/mol (eQuilibrator); MetaCyc RXN-16494
unnamed reaction (rxn44974): H2O + 4-(phosphooxy)pentanoyl-CoA => Phosphate + CPD-15660. EC 5.4.4.M2; dG'0 -1.6 +/- 0.4 kcal/mol (eQuilibrator); MetaCyc RXN-19191
(hydroxyamino)benzene hydroxymutase (rxn03684): o-Aminophenol <=> N-Hydroxyarylamine. EC 5.4.4.1; KEGG R05383; MetaCyc 5.4.4.1-RXN; Rhea 19245, 19246, 19247, 19248; also called (hydroxyamino)benzene mutase; HAB mutase; hydroxylaminobenzene hydroxymutase; hydroxylaminobenzene mutase
RXN-8835.c (rxn25182): 1-chloro-4-hydroxylaminobenzene <=> 2-amino-5-chlorophenol. EC 5.4.4.1; MetaCyc RXN-8835
(hydroxyamino)benzene hydroxymutase (rxn33004): N-Hydroxyarylamine <=> o-Aminophenol. EC 5.4.4.1; KEGG R05383; MetaCyc 5.4.4.1-RXN; Rhea 19245, 19246, 19247, 19248; also called (hydroxyamino)benzene mutase; HAB mutase; hydroxylaminobenzene hydroxymutase; hydroxylaminobenzene mutase; obsolete duplicate of rxn03684, rxn33005
(hydroxyamino)benzene hydroxymutase (rxn33005): N-Hydroxyarylamine <=> o-Aminophenol. EC 5.4.4.1; KEGG R05383; MetaCyc 5.4.4.1-RXN; Rhea 19245, 19246, 19247, 19248; also called (hydroxyamino)benzene mutase; HAB mutase; hydroxylaminobenzene hydroxymutase; hydroxylaminobenzene mutase; obsolete duplicate of rxn03684, rxn33004
chorismate hydroxymutase (rxn01258): Chorismate <=> Isochorismate. EC 5.4.4.2, 5.4.99.6; dG'0 0.2 +/- 0.1 kcal/mol (openTECR); KEGG R01717; MetaCyc ISOCHORSYN-RXN; BiGG ICHORS, ICHORSi; Rhea 18985, 18986, 18987, 18988; also called IsochorismateSynthase; MenF; isochorismate hydroxymutase; isochorismate mutase
MenF (rxn19940): Chorismate <=> Isochorismate. EC 5.4.4.2, 5.4.99.6; dG'0 0.2 +/- 0.1 kcal/mol (openTECR); KEGG R01717; MetaCyc ISOCHORSYN-RXN; BiGG ICHORS, ICHORSi; Rhea 18985, 18986, 18987, 18988; also called Chorismate hydroxymutase; IsochorismateSynthase; chorismate hydroxymutase; isochorismate hydroxymutase; obsolete duplicate of rxn01258
unnamed reaction (rxn45134): (nothing) => Chorismate. EC 5.4.4.2; MetaCyc ISOCHORSYN-RXN; not balanced as written (MI:C:-10/H:-8/O:-6|CI:2)
3-(hydroxyamino)phenol hydroxymutase (rxn04795): 3-Hydroxyaminophenol <=> Aminohydroquinone. EC 5.4.4.3; KEGG R06988; MetaCyc 5.4.4.3-RXN; Rhea 20577, 20578, 20579, 20580; also called 3-(hydroxyamino)phenol mutase; 3-hydroxylaminophenol mutase; 3HAP mutase
3-(hydroxyamino)phenol hydroxymutase (rxn16144): 3-Hydroxyaminophenol <=> 4-Aminocatechol. EC 5.4.4.3; KEGG R09284
geraniol hydroxymutase (rxn16554): Geraniol <=> (+)-Linalool. EC 5.4.4.4; dG'0 -0.8 +/- 0.6 kcal/mol (eQuilibrator); KEGG R09708; MetaCyc RXN-12336; Rhea 30715, 30716, 30717, 30718; also called geraniol isomerase
geraniol isomerase (rxn22783): Geraniol <=> (+)-Linalool. EC 5.4.4.4; dG'0 -0.8 +/- 0.6 kcal/mol (eQuilibrator); KEGG R09708; MetaCyc RXN-12336; Rhea 30715, 30716, 30717, 30718; also called geraniol hydroxymutase; obsolete duplicate of rxn16554
(8R,9Z,12Z)-8-hydroperoxyoctadeca-9,12-dienoate hydroxymutase [(5S,8R,9Z,12Z)-5,8-dihydroxyoctadeca-9,12-dienoate-forming] (rxn16743): 8(R)-HPODE => 5S,8R-DiHODE. EC 5.4.4.5; KEGG R09905; MetaCyc RXN-12757; Rhea 31579, 31580, 31581, 31582; also called (8R,9Z,12Z)-8-hydroperoxy-9,12-octadecadienoate mutase ((5S,8R,9Z,12Z)-5,8-dihydroxy-9,12-octadecadienoate-forming); 5,8-LDS (bifunctional enzyme); 5,8-linoleate diol synthase (bifunctional enzyme); 8-hydroperoxide isomerase
9,12-octadecadienoate 8-hydroperoxide 8S-isomerase (rxn23159): 8(R)-HPODE => (7S,8S,9Z,12Z)-7,8-dihydroxy-9,12-octadecadienoate. EC 5.4.4.6; MetaCyc RXN-12758; also called (8R,9Z,12Z)-8-hydroperoxy-9,12-octadecadienoate mutase ((7S,8S,9Z,12Z)-7,8-dihydroxy-9,12-octadecadienoate-forming); (8R,9Z,12Z)-8-hydroperoxyoctadeca-9,12-dienoate hydroxymutase [(7S,8S,9Z,12Z)-7,8-dihydroxyoctadeca-9,12-dienoate-forming]; 8-hydroperoxide isomerase (ambiguous)
12-HPETE hydroxymutase (rxn39786): 12(S)-HPETE <=> (5Z,9E,14Z)-(11S,12S)-11,12-Epoxy-8-hydroxyeicosa-5,9,14-trienoic acid. EC 5.4.4.7; KEGG R07039; MetaCyc RXN-14948; Rhea 37955, 37956, 37957, 37958
unnamed reaction (rxn44861): Linalools <=> Geraniol. EC 5.4.4.8; dG'0 0.8 +/- 0.6 kcal/mol (eQuilibrator); MetaCyc RXN-18768